Pathway figure: Schematic illustration
Paper: Injectable magnesium-bisphosphonate MOF-based bone adhesive prevents excessive fibrosis for osteoporotic fracture repair. Tianhua Xiao, et al. Nat Commun. 2025;16(NA). PMC12219554, F1
Automatic matches of the figure's words to Homo sapiens gene names (unchecked): SOST, STAT3, SAMD9L

Caption: a Magnesium chloride (MgCl2) solution and alendronate sodium (ALN) solution were mixed and subjected to a hydrothermal reaction (120 °C, 24 h) to obtain Mg-ALN, which was then incorporated into catechol- and amine-rich highly branched gelatin/dialdehyde starch networks to synthesise Mg-ALN hydrogel bone adhesive (Mg-ALN@Gel), where Mg2+ in Mg-ALN enhanced the cross-linking network of Schiff base-bonded hydrogel. Mg-ALN@Gel was injected locally into a rat model of osteoporotic fracture, and Mg-ALN@Gel responded to the acidic microenvironment of osteoporosis and then degraded through Schiff base bonds, releasing Mg-ALN and promoting osteoporotic fracture repair. b Long-term ALN treatment induces the secretion of sclerostin (SOST) in BMSCs and increases the expression of transforming growth factor β (TGF-β) to activate fibroblasts aberrantly. Mg-ALN target the fracture end and acidity-response releases Mg2+ and ALN. The Mg2+ can competitively bind to SOST and attenuate the SOST/TGF-β signaling pathway, inhibiting fibrogenic differentiation and subsequent disordered mineralization
